A compound

## Properties
Formula: C23H30FN3O
Exact mass: 383.2373
Mol weight: 383.50

## Classification
Narcotics and psychotropics in Japan [br08308.html] > Narcotics by Cabinet Order Article 1 (163 substances)

The compound described above: N-(1-Adamantyl)-1-(5-fluoropentyl)-1H-indazole-3-carboxamide
KEGG compound C22695
Also called: N-(Adamantan-1-yl)-1-(5-fluoropentyl)-1H-indazole-3-carboxamide; APINACA N-(5-fluoropentyl); 5F-APINACA

## Cross-references
CAS: 1400742-13-3
PubChem: 497620050
